Organism: Homo sapiens
Location: Cell membrane; Multi-pass membrane protein
General function: Involved in G-protein coupled receptor protein signaling pathway
Specific function: Beta-adrenergic receptors mediate the catecholamine- induced activation of adenylate cyclase through the action of G proteins. Beta-3 is involved in the regulation of lipolysis and thermogenesis
Domains: 7tm_1 (PF00001)

Associated metabolites
Norepinephrine (PMID 17139284, 17016423, 8097243, 8106131, 8105356, 9464897); Propranolol; Isoproterenol (PMID 10722, 10824635); Arbutamine (PMID 8723169); Fenoterol (PMID 14730417); Clenbuterol (PMID 20590599); Droxidopa (PMID 19434307, 9464897, 19110970, 18064417); Bopindolol (PMID 11752352); Bupranolol (PMID 12606631, 14660028)

Gene Ontology
Component: cell part; membrane part; intrinsic to membrane; integral to membrane
Function: adrenergic receptor activity; g-protein coupled amine receptor activity; g-protein coupled receptor activity; beta-adrenergic receptor activity; transmembrane receptor activity; receptor activity; signal transducer activity; molecular transducer activity
Process: g-protein coupled receptor protein signaling pathway; cell surface receptor linked signaling pathway; signaling pathway; signaling

References
PMID 15489334, PMID 10391210, PMID 2570461, PMID 8389293, PMID 8389717, PMID 1336117, PMID 7609752, PMID 8721782, PMID 8641219

Protein: Beta-3 adrenergic receptor (gene ADRB3, UniProt P13945, HMDBP10769, locus 8p12); also called Beta-3 adrenoceptor, Beta-3 adrenoreceptor